EC 1.10.3.16: dihydrophenazinedicarboxylate synthase (BRENDA)
Reaction: (1R)-1,4,5,10-tetrahydrophenazine-1-carboxylate + O2 = (10aS)-5,10-dihydrophenazine-1-carboxylate + H2O2
Class: Oxidoreductases > Acting on diphenols and related substances as donors > With oxygen as acceptor
Synonyms: Bcep18194_B1572, phzG
MetaCyc pathways: phenazine-1-carboxylate biosynthesis

Protein:
- phzG (O69755); Pseudomonas aeruginosa [Parsons 2004, Xie 2019]
- phzG (Q396C5); Burkholderia lata, Burkholderia lata ATCC 17760 [Xu 2013]
- phzG (Q51793); Pseudomonas fluorescens, Pseudomonas fluorescens 2-79 [Parsons 2004, Xu 2013]

Substrates and products:
- PhzG is the terminal enzyme in phenazine biosynthesis and its relaxed substrate specificity lets it participate in the generation of both phenazine-1,6-dicarboxylic acid and phenazine-1-carboxylic acid. Competition between flavin-dependent oxidations through PhzG and spontaneous oxidative decarboxylations determines the ratio of phenazine-1,6-dicarboxylic acid and phenazine-1-carboxylic acid and unsubstituted phenazine as the products of phenazine biosynthesis. PhzG synthesizes phenazines in their reduced form; Pseudomonas fluorescens, Burkholderia lata, Burkholderia lata ATCC 17760, Pseudomonas fluorescens 2-79 [Xu 2013]
- PhzG reacts with a non-aromatic tricyclic phenazine precursor to catalyze an oxidation/aromatization reaction that yields phenazine-1-carboxylate; Pseudomonas fluorescens, Pseudomonas aeruginosa [Parsons 2004]
- (1R,10aS)-1,4,10,10a-tetrahydrophenazine-1,6-dicarboxylic acid + O2 -> (5aS)-5,5a-dihydrophenazine-1,6-dicarboxylic acid + H2O2; Pseudomonas fluorescens, Burkholderia lata, Burkholderia lata ATCC 17760, Pseudomonas fluorescens 2-79 [Xu 2013]
- (1R,10aS)-1,4,10,10a-tetrahydrophenazine-1-carboxylic acid + O2 -> (10aS)-10,10a-dihydrophenazine-1-carboxylic acid + H2O2; Pseudomonas fluorescens, Burkholderia lata, Burkholderia lata ATCC 17760, Pseudomonas fluorescens 2-79 [Xu 2013]
- (1R,5aS,6R)-1,4,5,5a,6,9-hexahydrophenazine-1,6-dicarboxylic acid + O2 -> (1R,10aS)-1,4,10,10a-tetrahydrophenazine-1,6-dicarboxylic acid + H2O2; Pseudomonas fluorescens, Burkholderia lata, Burkholderia lata ATCC 17760, Pseudomonas fluorescens 2-79 [Xu 2013]

Cofactors:
- FMN; Pseudomonas fluorescens, Burkholderia lata [Xu 2013]

Inhibitors (-):
- Lifirafenib (promising lead compound for inhibition); Pseudomonas aeruginosa [Xie 2019]

Function:
- metabolism (the enzyme is involved in the phenazine biosynthesis); Pseudomonas aeruginosa [Xie 2019]

Crystal structure:
- complex with excess FMN and with the phenazine-biosynthesis intermediates hexahydrophenazine-1,6-dicarboxylate and tetrahydrophenazine-1-carboxylate generated in situ; Pseudomonas fluorescens, Burkholderia lata [Xu 2013]
- structure of PhzG solved in an unliganded state at 1.9 and A resolution; Pseudomonas fluorescens, Pseudomonas aeruginosa [Parsons 2004]

Cloning:
- expression in Escherichia coli; Pseudomonas fluorescens, Burkholderia lata [Xu 2013]

Names used:
- Bcep18194_B1572; Burkholderia lata [Xu 2013]
- phzG; Pseudomonas fluorescens, Pseudomonas aeruginosa, Burkholderia lata [Parsons 2004, Xu 2013]

References:
[Parsons 2004] Parsons, J.F.; Calabrese, K.; Eisenstein, E.; Ladner, J.E. Structure of the phenazine biosynthesis enzyme PhzG (2004), Acta Crystallogr. Sect. D, 60, 2110-2113.
[Xu 2013] Xu, N.; Ahuja, E.G.; Janning, P.; Mavrodi, D.V.; Thomashow, L.S.; Blankenfeldt, W. Trapped intermediates in crystals of the FMN-dependent oxidase PhzG provide insight into the final steps of phenazine biosynthesis (2013), Acta Crystallogr. Sect. D, 69, 1403-1413.
[Xie 2019] Xie, L.; Xie, L. Pathway-Centric structure-based multi-target compound screening for anti-virulence drug repurposing (2019), Int. J. Mol. Sci., 20, 3504 .